[des-Arg11]T-kinin
Type: peptide

Targets:
B1 receptor [Bdkrb1] (agonist, full agonist; pKi 7.2-7.5; rat; PMID 10422787)
B1 receptor [BDKRB1] (agonist, full agonist; pKi 5.7-5.9; human; PMID 10422787)